Pentose phosphate pathway in Mycobacterium tuberculosis
Subsystem of Rienksma2014 - Genome-scale constraint-based metabolic model of M.tuberculosis (BioModels MODEL1411110000), a genome-scale metabolic model of Mycobacterium tuberculosis. It holds 14 reactions and 13 genes.

- H2O + 5-Deoxyadenosine <-> Adenine + Deoxyribose in the cytoplasm. DORIB2, no gene assigned.
- ADP + 2-Deoxy-D-ribose 5-phosphate <-> ATP + Deoxyribose in the cytoplasm. R02750 (EC 2.7.1.15), no gene assigned.
- 2-Deoxy-D-ribose 5-phosphate -> Acetaldehyde + D-Glyceraldehyde 3-phosphate in the cytoplasm. R01066 (EC 4.1.2.4), encoded by Rv0478.
- D-Glyceraldehyde 3-phosphate + Sedoheptulose 7-phosphate <-> D-Fructose 6-phosphate + D-Erythrose 4-phosphate in the cytoplasm. R08575 (EC 2.2.1.2), encoded by Rv1448c.
- D-Erythrose 4-phosphate + D-Xylulose 5-phospate <-> D-Fructose 6-phosphate + D-Glyceraldehyde 3-phosphate in the cytoplasm. R01067 (EC 2.2.1.1), encoded by Rv1449c.
- D-Ribose 5-phosphate + D-Xylulose 5-phospate <-> D-Glyceraldehyde 3-phosphate + Sedoheptulose 7-phosphate in the cytoplasm. R01641 (EC 2.2.1.1), encoded by Rv1449c.
- NADP+ + D-Glucose 6-phosphate -> H+ + NADPH + D-Glucono-1,5-lactone 6-phosphate in the cytoplasm. R00835 (EC 1.1.1.49), encoded by Rv1447c or Rv1121.
- H2O + D-Glucono-1,5-lactone 6-phosphate -> 6-Phospho-D-gluconate in the cytoplasm. R02035 (EC 3.1.1.31), encoded by Rv1445c.
- NADP+ + 6-Phospho-D-gluconate -> H+ + CO2 + NADPH + D-Ribulose 5-phosphate in the cytoplasm. R01528 (EC 1.1.1.44), encoded by Rv1122 or Rv1844c.
- D-Ribulose 5-phosphate <-> D-Xylulose 5-phospate in the cytoplasm. R01529 (EC 5.1.3.1), encoded by Rv1408.
- D-Ribulose 5-phosphate <-> D-Ribose 5-phosphate in the cytoplasm. R01056 (EC 5.3.1.6), encoded by Rv2465c.
- ATP + D-Ribose 5-phosphate <-> AMP + 5-Phospho-alpha-D-ribose 1-diphosphate in the cytoplasm. R01049 (EC 2.7.6.1), encoded by Rv1017c.
- alpha-D-Ribose 1-phosphate <-> D-Ribose 5-phosphate in the cytoplasm. R01057 (EC 5.4.2.2), encoded by Rv3068c.
- ATP + Ribose -> ADP + D-Ribose 5-phosphate in the cytoplasm. R01051 (EC 2.7.1.15), encoded by Rv2436.